Oxylipins From Different Pathways Trigger Mitochondrial Stress Signaling Through Respiratory Complex III
Oxylipins From Different Pathways Trigger Mitochondrial Stress Signaling Through Respiratory Complex III. Yovanny Izquierdo, et al. Front Plant Sci. 2021;12:705373. PMC8358658, F1

Schematic representation of the major oxylipin biosynthesis pathways, focused on the derivatives used in this work. Starting from linolenic acid (LNA), oxygenation can be carried out by 9-lipoxygenases (9-LOX, green), 13-lipoxygenases (13-LOX, red), α-dioxygenases (α-DOX, blue), or non-enzymatic reactions (gray). Lipoxygenases generate the hydroperoxides 9-HPOT and 13-HPOT, which are then reduced to hydroxyl-acids 9-HOT and 13-HOT. These can be further oxidized to 9-KOT and 13-KOT (alternatively, lipoxygenases could directly generate keto-acids from hydroperoxides, which is not shown for simplicity). 13-HPOT can be fragmented by hydroperoxide lyase (HPL) to 2-hexenal or committed to the jasmonate pathway by the sequential action of allene oxide synthase (AOS) and allene oxide cyclase (AOC) leading to 12-OPDA. The latter can be reduced and subjected to three β-oxidation cycles leading to jasmonic acid (JA). α-dioxygenases mainly yield 2-HOT in vivo, also through a hydroperoxide intermediate (2-HPOT). LNA can also react directly with singlet oxygen or hydroxyl radical. This pathway can lead to 9-HOT and 13-HOT (not shown), but also to oxylipins exclusively generated by non-enzymatic reactions (10-HOT, 12-HOT, 15-HOT and 16-HOT). α,β-unsaturated carbonyl (RES) or hydroxyl (RES precursor) moieties are highlighted in gray. For simplicity, stereochemistry details have been omitted (e.g., 13-LOX and 9-LOX yield S-enantiomers whereas non-enzymatic reactions produce racemic mixtures) as well as additional oxylipins generated by secondary enzymatic or non-enzymatic reactions.
